Reaction: fumitremorgin C (MNXM1100354) + NADP(+) (MNXM5) + 2 H2O (WATER) = tryprostatin A (MNXM1100356) + H(+) (MNXM1) + O2 (MNXM735438) + NADPH (MNXM738702)
Mass and charge balanced.
Compounds:
- fumitremorgin C (MNXM1100354; chebi:72763), C22H25N3O3, charge 0, SMILES COC1=CC=C2C(=C1)NC1=C2C[C@H]2C(=O)N3CCC[C@H]3C(=O)N2[C@H]1C=C(C)C
- NADP(+) (MNXM5; chebi:58349), C21H25N7O17P3, charge -3, SMILES NC(=O)C1=CC=C[N+]([C@@H]2O[C@H](COP(=O)([O-])OP(=O)([O-])OC[C@H]3O[C@@H](N4C=NC5=C4N=CN=C5N)[C@H](OP(=O)([O-])[O-])[C@@H]3O)[C@@H](O)[C@H]2O)=C1
- H2O (WATER; mnx:WATER), H2O, charge 0, SMILES [H]O[H]
- tryprostatin A (MNXM1100356; chebi:72761), C22H27N3O3, charge 0, SMILES COC1=CC2=C(C=C1)C(C[C@@H]1NC(=O)[C@@H]3CCCN3C1=O)=C(CC=C(C)C)N2
- H(+) (MNXM1; mnx:PROTON), H, charge 1, SMILES [H+]
- O2 (MNXM735438; chebi:15379), O2, charge 0, SMILES O=O
- NADPH (MNXM738702; chebi:57783), C21H26N7O17P3, charge -4, SMILES NC(=O)C1=CN([C@@H]2O[C@H](COP(=O)([O-])OP(=O)([O-])OC[C@H]3O[C@@H](N4C=NC5=C4N=CN=C5N)[C@H](OP(=O)([O-])[O-])[C@@H]3O)[C@@H](O)[C@H]2O)C=CC1

The same reaction in each source database:
- ModelSEED: NADPH + O2 + H+ + Tryprostatin A = 2 H2O + NADP + Fumitremorgin C

Names: tryprostatin A,NADPH:oxygen oxidoreductase
EC numbers: 1.14.21.10 (Transferred entry: 1.14.19.71)
Source identifiers: ModelSEED rxn40220
MetaNetX MNXR183396
